An enzyme

## Reaction
  phosphatidylcholine + a sterol = 1-acylglycerophosphocholine + a sterol ester

## Reactions in KEGG
  Phosphatidylcholine + Sterol <=> 1-Acyl-sn-glycero-3-phosphocholine + Steryl ester (R02114)

## Substrates
  phosphatidylcholine; sterol

## Products
  1-acylglycerophosphocholine; sterol ester

## Pathways
  Glycerophospholipid metabolism (map00564)

Name of this enzyme: phosphatidylcholine---sterol O-acyltransferase
EC 2.3.1.43
Class: Transferases > Acyltransferases > Transferring groups other than aminoacyl groups
Systematic name: phosphatidylcholine:sterol O-acyltransferase
Also called: lecithin---cholesterol acyltransferase; phospholipid---cholesterol acyltransferase; LCAT (lecithin-cholesterol acyltransferase); lecithin:cholesterol acyltransferase; lysolecithin acyltransferase

## Comment
  Palmitoyl, oleoyl and linoleoyl residues can be transferred; a number of sterols, including cholesterol, can act as acceptors. The bacterial enzyme also catalyses the reactions of EC 3.1.1.4 phospholipase A2 and EC 3.1.1.5 lysophospholipase.

## Orthologs
  lecithin-cholesterol acyltransferase (LCAT, K00650): human LCAT

## History
  EC 2.3.1.43 created 1972, modified 1976

## References
  Bartlett K et al. Biosynthesis of sterol esters in Phycomyces blakesleeanus. Phytochemistry 13:1107-1113 (1974)
  Buckley JT et al. Purification and partial characterization of a bacterial phospholipid: cholesterol acyltransferase. J Biol Chem 257:3320-5 (1982) PMID:7061477
  Glomset JA. The plasma lecithins:cholesterol acyltransferase reaction. J Lipid Res 9:155-67 (1968) PMID:4868699
  Vahouny GV and Treadwell CR. Enzymatic synthesis and hydrolysis of cholesterol esters. Methods Biochem Anal 16:219-72 (1968) PMID:4877146
